epiallopregnanolone sulfate
Mus musculus, Comparative Toxicogenomics Database, MeSH C579439

Epiallopregnanolone sulfate results in increased expression of mRNA:
- Abcb11 (PMID 22961653)

Epiallopregnanolone sulfate results in decreased expression of mRNA:
- Cyp17a1 (PMID 22961653)

Interactions in context:
- epiallopregnanolone sulfate inhibits the reaction [Chenodeoxycholic Acid results in increased expression of ABCB11 mRNA] (PMID 22961653)
- epiallopregnanolone sulfate inhibits the reaction [Cholic Acid results in increased expression of ABCB11 mRNA] (PMID 22961653)
- epiallopregnanolone sulfate inhibits the reaction [GW 4064 results in increased expression of ABCB11 mRNA] (PMID 22961653)
- epiallopregnanolone sulfate inhibits the reaction [GW 4064 results in increased expression of ABCB11 protein] (PMID 22961653)
- NR1H4 protein promotes the reaction [epiallopregnanolone sulfate results in increased expression of ABCB11 mRNA] (PMID 22961653)
- epiallopregnanolone sulfate inhibits the reaction [Cholic Acid results in increased expression of ABCB4 mRNA] (PMID 22961653)
- NR1H4 protein promotes the reaction [epiallopregnanolone sulfate results in decreased expression of CYP17A1 mRNA] (PMID 22961653)
- epiallopregnanolone sulfate inhibits the reaction [GW 4064 results in increased expression of FGF19 mRNA] (PMID 22961653)
- epiallopregnanolone sulfate inhibits the reaction [GW 4064 results in increased expression of FGF19 protein] (PMID 22961653)
- epiallopregnanolone sulfate inhibits the reaction [Chenodeoxycholic Acid results in increased activity of NR1H4 protein] (PMID 22961653)
